NCK2: pathway-derived functional interactions
Reactome functional interaction network. Organism: Homo sapiens.

NCK2 acts on [activation, catalysis, same complex, shared input] CDC42.
NCK2 acts on [activation] ACTR2, ACTR3, ARPC1B, ARPC2, ARPC3, ARPC4, ARPC5.
NCK2 acts on [catalysis] MAPK11, MAPK12, MAPK13, MAPK14, MYL12A.
NCK2 acts on and is acted on by [activation, catalysis, same complex, shared input] RAC1.
NCK2 is acted on by [activation, same complex, shared input] FYN, PDGFB, PDGFRB, PTK2, SRC, YES1.
NCK2 is acted on by [activation] LRP8, RELN, VLDLR.
NCK2 is functionally linked, without direction, to [same complex, shared input] ARHGEF7, BCAR1, DAB1, EFNB1, EFNB2, EFNB3, EGF, EGFR, EPHB1, EPHB2, EPHB3, EPHB4, EPHB6, GAB1, GIT1, GRAP2, HGF, IGF1, IGF1R, ILK, INS, INSR, IRS1, KDR, KIRREL1, LAT, LCP2, LIMS1, MET, NPHS1, NPHS2, PAK1, PAK2, PAK3, PDGFA, PDGFRA, PXN, RHOU, ROBO1, ROBO2, SLIT1, SLIT2, SOS1, SOS2, VAV1, VAV2, VAV3, VEGFA, WASL.
NCK2 is functionally linked, without direction, to [same complex] GIT2.